MNXR122984: dimethylsulfide hydroxylase

Reaction: H(+) (MNXM1) + dimethyl sulfide (MNXM444) + O2 (MNXM735438) + NADPH (MNXM738702) = NADP(+) (MNXM5) + dimethyl sulfoxide (MNXM745) + H2O (WATER)
Mass and charge balanced.
Compounds:
- H(+) (MNXM1; mnx:PROTON), H, charge 1, SMILES [H+]
- dimethyl sulfide (MNXM444; chebi:17437), C2H6S, charge 0, SMILES CSC
- O2 (MNXM735438; chebi:15379), O2, charge 0, SMILES O=O
- NADPH (MNXM738702; chebi:57783), C21H26N7O17P3, charge -4, SMILES NC(=O)C1=CN([C@@H]2O[C@H](COP(=O)([O-])OP(=O)([O-])OC[C@H]3O[C@@H](N4C=NC5=C4N=CN=C5N)[C@H](OP(=O)([O-])[O-])[C@@H]3O)[C@@H](O)[C@H]2O)C=CC1
- NADP(+) (MNXM5; chebi:58349), C21H25N7O17P3, charge -3, SMILES NC(=O)C1=CC=C[N+]([C@@H]2O[C@H](COP(=O)([O-])OP(=O)([O-])OC[C@H]3O[C@@H](N4C=NC5=C4N=CN=C5N)[C@H](OP(=O)([O-])[O-])[C@@H]3O)[C@@H](O)[C@H]2O)=C1
- dimethyl sulfoxide (MNXM745; chebi:28262), C2H6OS, charge 0, SMILES CS(C)=O
- H2O (WATER; mnx:WATER), H2O, charge 0, SMILES [H]O[H]
EC numbers: 1.14.13.-; 1.14.13.148 (trimethylamine monooxygenase); 1.14.13.M46

The same reaction in each source database:
- MetaCyc RXN-9766: dimethyl sulfide + dioxygen + NADPH + H+ => dimethyl sulfoxide + H2O + NADP+
- ModelSEED rxn25826 (dimethylsulfide hydroxylase; RXN-9766.c): NADPH + O2 + H+ + Methyl sulfide = H2O + NADP + DMSO
